Pathway figure: Intracellular tumour necrosis factor receptor-2 (TNFR2) signalling
Paper: Tumor Necrosis Factor Receptor 2: Its Contribution to Acute Cellular Rejection and Clear Cell Renal Carcinoma. Jun Wang, et al. Biomed Res Int. 2013;2013:821310. PMC3848079, Figure 1
Candidate Homo sapiens genes, from OCR of the figure and alias matching: PIK3R3, PIK3CB, PIK3R5, PIK3R4, AKT3, PIK3CG, AKT1, RELA, AKT2, RELB, PIK3CD, REL, PIK3CA, NFKB1, NFKB2, PIK3R6, TRAF2, TNF, BMX, TNFRSF1B

Caption: Intracellular tumour necrosis factor receptor-2 (TNFR2) signalling. Binding of tumour necrosis factor (TNF) to TNFR2 results in activation and recruitment of intracellular adaptor proteins that induce signal transduction promoting cell proliferation and survival via phosphorylation of endothelial/epithelial nonreceptor tyrosine kinase (Etkp40), which in turn transactivates vascular endothelial growth factor receptor-2 (VEGFR2p1054–1059), leading to phosphatidylinositol 3-kinase (PI3K)-Akt/PKB pathway.
